D-tagatose degradation

Organisms with evidence: Escherichia coli str. K-12 substr. MG1655, Staphylococcus aureus, Escherichia coli O157:H7
Source: MetaCyc
The source copy stores no step order; order and directions below are inferred from shared metabolites.

Reaction steps:
1. an [HPr protein]-Nπ-phospho-L-histidine + D-tagatopyranose [out] => alpha-D-tagatopyranose 1-phosphate + an [HPr]-L-histidine (EC 2.7.1.-; TRANS-RXN-416)
   enzyme: D-tagatose PTS permease, gene not recorded
2. ATP + alpha-D-tagatopyranose 1-phosphate => D-tagatofuranose 1,6-bisphosphate + ADP + H+ (EC 2.7.1.234; RXN-22448)
   enzyme: D-tagatose-1-phosphate kinase, gene not recorded
3. D-tagatofuranose 1,6-bisphosphate => glycerone phosphate + D-glyceraldehyde 3-phosphate (EC 4.1.2.40; TAGAALDOL-RXN)
   enzyme: tagatose-1,6-bisphosphate aldolase [Escherichia coli], encoded by gatY (b2096) + gatZ (b2095); located in cytosol
   enzyme: tagatose-1,6-bisphosphate aldolase [Escherichia coli], encoded by kbaY (b3137) + kbaZ (b3132); cofactors: Zn2+; located in cytosol
   enzyme: D-tagatose-1,6-diphosphate aldolase [Staphylococcus aureus], encoded by lacD (SA1994); inhibited by sodium tetrahydridoborate
   enzyme: D-tagatose-1,6-bisphosphate aldolase [Escherichia coli], encoded by kbaZ (Z4484) + kbaY (Z4491)

Genes (5): gatY, gatZ, kbaY, kbaZ, lacD

Identifier: PWY-8324
Pathway class: Sugar Degradation
Expected taxonomic range: Bacteria
